Possible Homo sapiens genes, matched automatically to the figure's text: HMGB1, MTOR, ULK1, NLRP3

Caption: Mechanisms of Asbestos Carcinogenesis. Asbestos exposure induces reactive oxygen species (ROS) production, leading to DNA damage and necrosis. Necrotic mesothelial cells release high mobility group box 1 protein (HMGB1) into the extracellular space, where it acts as a damage-associated molecular pattern (DAMP). HMGB1 binds to its receptors on macrophages and other immune cells, activating the NLRP3 inflammasome and inducing the secretion of proinflammatory cytokines, such as TNF-α, IL-1β, IL-6, and TGF-β, thereby establishing a chronic inflammatory microenvironment. In parallel, HMGB1 engages the receptor for advanced glycation end products (RAGE) on surviving mesothelial cells, activating the mTOR–ULK1–Beclin1 signaling cascade to promote autophagy. HMGB1 also directly interacts with Beclin1 in the cytoplasm to induce autophagy, supporting mesothelial cell survival under stress conditions. TNF-α, acting through TNF-R1, stimulates the NF-κB pathway, further sustaining cell survival. The combination of persistent ROS production, chronic inflammation, and enhanced pro-survival signaling promotes mesothelial cell hyperplasia and malignant transformation
Paper: Advances In The Basic Sciences In Thoracic Oncology Over The Last 20 Years And Their Translational Impact. Michele Carbone, et al. J Thorac Oncol. 2026 Jan;21(1). PMC12795319, F6
Pathway figure: Asbestos Carcinogenesis
